Ligand: [3H]MeTRH
Type: synthetic organic

Targets:
1. TRH1 receptor [Trhr] (agonist, partial agonist; pKd 8.5; rat; PMID 6264336)
2. TRH2 receptor [Mlnr] (agonist, partial agonist; pKd 8.5; rat; PMID 6264336)